TGFBR2 (transforming growth factor beta receptor 2)
Homo sapiens, CollecTRI2

Regulator class: candidate transcription cofactor
Content: signed links from curated resources and from text mining of abstracts (ExTRI2); counts in brackets are statements of an increase or a decrease

Activated targets (108):
- ABCG2 (ATP binding cassette subfamily G member 2 (JR blood group)): ExTRI2; PMID 25833830
- ACAN (aggrecan): ExTRI2 (2 up, 0 down); PMID 22653295, 24946212
- ACTA2 (actin alpha 2, smooth muscle): ExTRI2 (3 up, 1 down); PMID 33503202, 33019495, 30024280, 37905061
- ACVRL1 (activin A receptor like type 1): ExTRI2; PMID 14580334
- AGT (angiotensinogen): ExTRI2; PMID 37230243
- AKT1 (AKT serine/threonine kinase 1): ExTRI2 (2 up, 1 down); PMID 31896114, 27098600, 21454688
- ANGPTL4 (angiopoietin like 4): ExTRI2; PMID 22158050
- AXIN2 (axin 2): ExTRI2; PMID 29409120
- BGN (biglycan): ExTRI2; PMID 15546867
- C1QA (complement C1q A chain): ExTRI2; PMID 24162655
- CASP1 (caspase 1): ExTRI2; PMID 10096572
- CBL (Cbl proto-oncogene): ExTRI2; PMID 15708558
- CCN2 (cellular communication network factor 2): ExTRI2 (7 up, 3 down); PMID 20682990, 34204856, 18563179, 12714635, 23816882, 20965247, 24550076, 26780887 and 1 more
- CDKN2B (cyclin dependent kinase inhibitor 2B): ExTRI2 (2 up, 0 down); PMID 25776923, 23970096, 10362794
- CFTR (CF transmembrane conductance regulator): ExTRI2; PMID 30595527
- COL1A1 (collagen type I alpha 1 chain): ExTRI2 (5 up, 1 down); PMID 33019495, 28553231, 17449229, 30024280, 29275289
- CTHRC1 (collagen triple helix repeat containing 1): ExTRI2; PMID 30469488
- CXCL8 (C-X-C motif chemokine ligand 8): ExTRI2 (2 up, 0 down); PMID 16541418, 23391723
- DNMT3A (DNA methyltransferase 3 alpha): ExTRI2; PMID 34204856
- DSPP (dentin sialophosphoprotein): ExTRI2; PMID 17449229
- EFNB2 (ephrin B2): ExTRI2; PMID 34711831
- ELN (elastin): ExTRI2; PMID 20213136
- ENG (endoglin): ExTRI2; PMID 25535303, 12015308
- FBLN5 (fibulin 5): ExTRI2; PMID 20213136
- FGF10 (fibroblast growth factor 10): ExTRI2; PMID 20193675
- FGF2 (fibroblast growth factor 2): ExTRI2 (3 up, 0 down); PMID 17637743, 25629162, 26279296
- FGF9 (fibroblast growth factor 9): ExTRI2; PMID 22123828
- FN1 (fibronectin 1): ExTRI2 (6 up, 2 down); PMID 24407161, 28553231, 9648930, 21571675, 12631068, 26780887, 26984157, 10411303 and 1 more
- FOXA1 (forkhead box A1): ExTRI2; PMID 15562441
- FOXP3 (forkhead box P3): ExTRI2; PMID 22972928
- GDF15 (growth differentiation factor 15): ExTRI2 (2 up, 0 down); PMID 26114631
- GPC1 (glypican 1): ExTRI2; PMID 17210685
- HES1 (hes family bHLH transcription factor 1): ExTRI2; PMID 27156840
- HSPA4 (heat shock protein family A (Hsp70) member 4): ExTRI2 (3 up, 0 down); PMID 21179807, 10398851
- IDE (insulin degrading enzyme): ExTRI2; PMID 30224067
- IFNG (interferon gamma): ExTRI2; PMID 24165986
- IGF1 (insulin like growth factor 1): ExTRI2; PMID 25629162
- IL6 (interleukin 6): ExTRI2 (2 up, 0 down); PMID 31609088, 23695722
- INHBA (inhibin subunit beta A): ExTRI2; PMID 17210685
- IRF6 (interferon regulatory factor 6): ExTRI2; PMID 16780827
- JAG1 (jagged canonical Notch ligand 1): ExTRI2 (2 up, 1 down); PMID 12039979, 17576802, 29076551
- JUNB (JunB proto-oncogene, AP-1 transcription factor subunit): ExTRI2; PMID 27156840
- KCNB1 (potassium voltage-gated channel subfamily B member 1): ExTRI2; PMID 24597762
- KLF14 (KLF transcription factor 14): ExTRI2; PMID 19088080
- KLF4 (KLF transcription factor 4): ExTRI2; PMID 34795497
- KRT10 (keratin 10): ExTRI2; PMID 15069677
- LFNG (LFNG O-fucosylpeptide 3-beta-N-acetylglucosaminyltransferase): ExTRI2 (2 up, 0 down); PMID 27156840
- LGALS1 (galectin 1): ExTRI2; PMID 16900348
- LGALS3 (galectin 3): ExTRI2; PMID 22703233
- LRRC15 (leucine rich repeat containing 15): ExTRI2; PMID 36171287
- MAPK1 (mitogen-activated protein kinase 1): ExTRI2 (3 up, 0 down); PMID 17096210, 17299519
- MEN1 (menin 1): ExTRI2 (2 up, 0 down); PMID 21740816
- MMP14 (matrix metallopeptidase 14): ExTRI2; PMID 32820016, 33707311
- MMP3 (matrix metallopeptidase 3): ExTRI2 (2 up, 0 down); PMID 19189315
- MMP9 (matrix metallopeptidase 9): ExTRI2; PMID 26984157
- MSX1 (msh homeobox 1): ExTRI2; PMID 17204263, 18572160
- MSX2 (msh homeobox 2): ExTRI2 (2 up, 0 down); PMID 17727833, 15114130, 19699732
- MYH7 (myosin heavy chain 7): ExTRI2; PMID 15056073, 15865050
- NES (nestin): ExTRI2; PMID 17449229
- NGF (nerve growth factor): ExTRI2; PMID 23986258
- NOS3 (nitric oxide synthase 3): ExTRI2; PMID 17427197
- NPPC (natriuretic peptide C): ExTRI2 (2 up, 0 down); PMID 36463362, 31332164
- PDGFA (platelet derived growth factor subunit A): ExTRI2; PMID 9638516
- PDGFB (platelet derived growth factor subunit B): ExTRI2; PMID 27156840
- PDPN (podoplanin): ExTRI2; PMID 24769314
- PGF (placental growth factor): ExTRI2; PMID 26090865
- PITX2 (paired like homeodomain 2): ExTRI2; PMID 21282601
- PLAU (plasminogen activator, urokinase): ExTRI2; PMID 15498571
- PLAUR (plasminogen activator, urokinase receptor): ExTRI2; PMID 15040011
- PRG4 (proteoglycan 4): ExTRI2; PMID 30629676
- PSG9 (pregnancy specific beta-1-glycoprotein 9): ExTRI2; PMID 33377651
- PTCH1 (patched 1): ExTRI2; PMID 32628850
- PTGS2 (prostaglandin-endoperoxide synthase 2): ExTRI2; PMID 10419916
- PTHLH (parathyroid hormone like hormone): ExTRI2 (2 up, 0 down); PMID 22158050, 34407450, 26115412, 11590145
- PTK2 (protein tyrosine kinase 2): ExTRI2; PMID 17417603
- ROBO1 (roundabout guidance receptor 1): ExTRI2; PMID 17210685
- RPS6KB1 (ribosomal protein S6 kinase B1): ExTRI2; PMID 30024280
- S1PR2 (sphingosine-1-phosphate receptor 2): ExTRI2 (2 up, 0 down); PMID 31648327, 29615404
- SCX (scleraxis bHLH transcription factor): ExTRI2 (2 up, 0 down); PMID 20193675, 18498113
- SENP1 (SUMO specific peptidase 1): ExTRI2; PMID 30797150
- SERPINE1 (serpin family E member 1): ExTRI2 (8 up, 1 down); PMID 22158050, 19189315, 7983000, 30024280, 11387235, 15498571, 17845732, 8725356 and 1 more
- SHH (sonic hedgehog signaling molecule): ExTRI2; PMID 25629162
- SIX2 (SIX homeobox 2): ExTRI2 (2 up, 0 down); PMID 28420207
- SMAD1 (SMAD family member 1): ExTRI2; PMID 17455258
- SMAD2 (SMAD family member 2): ExTRI2 (4 up, 2 down); PMID 28518142, 29239816, 27098600, 18794361, 15178549, 21135509
- SMAD3 (SMAD family member 3): ExTRI2 (9 up, 0 down); PMID 28518142, 29239816, 18794361, 14678567, 26780887, 26272361, 24351048, 30841464 and 3 more
- SMAD4 (SMAD family member 4): ExTRI2; PMID 29423039
- SMAD7 (SMAD family member 7): ExTRI2; PMID 17146441
- SMN1 (survival of motor neuron 1, telomeric): ExTRI2; PMID 28553231
- SNAI1 (snail family transcriptional repressor 1): ExTRI2 (2 up, 0 down); PMID 31278880, 29462303
- SOX9 (SRY-box transcription factor 9): ExTRI2 (2 up, 0 down); PMID 18684439, 24946212
- SP7 (Sp7 transcription factor): ExTRI2 (2 up, 0 down); PMID 27180803, 19699732
- SRC (SRC proto-oncogene, non-receptor tyrosine kinase): ExTRI2; PMID 36378749
- TAF1 (TATA-box binding protein associated factor 1): ExTRI2; PMID 19959467
- TAF4B (TATA-box binding protein associated factor 4b): ExTRI2; PMID 19959467
- TAGLN (transgelin): ExTRI2; PMID 34795497
- TGFB1 (transforming growth factor beta 1): ExTRI2 (8 up, 7 down); PMID 16839530, 12957270, 11054386, 15167603, 12757642, 19189315, 18167337, 24741067 and 8 more
- TGFBI (transforming growth factor beta induced): ExTRI2; PMID 18382895
- TGFBR1 (transforming growth factor beta receptor 1): ExTRI2 (4 up, 1 down); PMID 29345828, 9893262, 7983000, 17620406, 22314103
- THBS1 (thrombospondin 1): ExTRI2; PMID 19594546
- TIMP1 (TIMP metallopeptidase inhibitor 1): ExTRI2; PMID 30024280
- TIMP3 (TIMP metallopeptidase inhibitor 3): ExTRI2 (3 up, 1 down); PMID 20194016, 36125433
- TNC (tenascin C): ExTRI2; PMID 32581832
- TNFRSF11B (TNF receptor superfamily member 11b): ExTRI2; PMID 19395022
- TWIST1 (twist family bHLH transcription factor 1): ExTRI2; PMID 33070258, 31278880
- UGT1A1 (UDP glucuronosyltransferase family 1 member A1): ExTRI2; PMID 36525138
- VEGFA (vascular endothelial growth factor A): ExTRI2 (6 up, 0 down); PMID 29462614, 19506300, 26090865, 10830293, 22685318
- XYLT1 (xylosyltransferase 1): ExTRI2; PMID 33662666

Repressed targets (80):
- ABCC3 (ATP binding cassette subfamily C member 3): ExTRI2; PMID 30065235
- ABCC4 (ATP binding cassette subfamily C member 4 (PEL blood group)): ExTRI2; PMID 30065235
- ACOX1 (acyl-CoA oxidase 1): ExTRI2 (0 up, 2 down); PMID 23996730, 36521562
- ACTA1 (actin alpha 1, skeletal muscle): ExTRI2 (1 up, 2 down); PMID 28553231, 21303979
- ADAMTS5 (ADAM metallopeptidase with thrombospondin type 1 motif 5): ExTRI2; PMID 23982761
- ALPP (alkaline phosphatase, placental): ExTRI2; PMID 33070258
- BCL2 (BCL2 apoptosis regulator): ExTRI2; PMID 10096572
- BCL2L1 (BCL2 like 1): ExTRI2; PMID 18829577
- CAT (catalase): ExTRI2; PMID 36521562
- CCL2 (C-C motif chemokine ligand 2): ExTRI2 (1 up, 1 down); PMID 21374085, 24282281
- CCL8 (C-C motif chemokine ligand 8): ExTRI2 (0 up, 3 down); PMID 35344629
- CCNA2 (cyclin A2): ExTRI2 (0 up, 2 down); PMID 9581843, 8948588
- CCND1 (cyclin D1): ExTRI2; PMID 22072622
- CD44 (CD44 molecule (IN blood group)): ExTRI2; PMID 34504547
- CDK4 (cyclin dependent kinase 4): ExTRI2 (1 up, 1 down); PMID 16108056
- CDKN1A (cyclin dependent kinase inhibitor 1A): ExTRI2 (2 up, 2 down); PMID 23406900, 19339207, 22710195, 23408900
- CDKN1B (cyclin dependent kinase inhibitor 1B): ExTRI2 (1 up, 1 down); PMID 10096572, 10851298, 10362794
- CHIA (chitinase acidic): ExTRI2; PMID 22703233
- CLEC10A (C-type lectin domain containing 10A): ExTRI2; PMID 22703233
- COL1A2 (collagen type I alpha 2 chain): ExTRI2 (4 up, 3 down); PMID 15331399, 18060420, 22748014
- CPT1B (carnitine palmitoyltransferase 1B): ExTRI2; PMID 23996730
- CSN2 (casein beta): ExTRI2; PMID 32366413
- CSPG4 (chondroitin sulfate proteoglycan 4): ExTRI2; PMID 15711566
- CTNNB1 (catenin beta 1): ExTRI2 (0 up, 2 down); PMID 22072622, 18462697
- CXCL1 (C-X-C motif chemokine ligand 1): ExTRI2; PMID 22408746
- CXCL10 (C-X-C motif chemokine ligand 10): ExTRI2; PMID 20405477
- CXCL12 (C-X-C motif chemokine ligand 12): ExTRI2 (1 up, 1 down); PMID 21374085, 21303979
- CXCL5 (C-X-C motif chemokine ligand 5): ExTRI2; PMID 22408746
- DLX5 (distal-less homeobox 5): ExTRI2 (1 up, 1 down); PMID 18684439, 19699732
- ELMO1 (engulfment and cell motility 1): ExTRI2 (0 up, 2 down); PMID 28219480
- EPO (erythropoietin): ExTRI2; PMID 33705825
- EREG (epiregulin): ExTRI2; PMID 37972575
- FGF8 (fibroblast growth factor 8): ExTRI2; PMID 18462697
- FSHB (follicle stimulating hormone subunit beta): ExTRI2; PMID 16384533
- GLI1 (GLI family zinc finger 1): ExTRI2; PMID 18990706, 32628850
- GSDMC (gasdermin C): ExTRI2 (0 up, 2 down); PMID 27835699
- H19 (H19 imprinted maternally expressed transcript): ExTRI2; PMID 30014520
- HBEGF (heparin binding EGF like growth factor): ExTRI2; PMID 37972575
- HGF (hepatocyte growth factor): ExTRI2 (1 up, 1 down); PMID 29934328, 17495323
- HNF4A (hepatocyte nuclear factor 4 alpha): ExTRI2; PMID 22072622
- IFNB1 (interferon beta 1): ExTRI2; PMID 35301235
- IGFBP4 (insulin like growth factor binding protein 4): ExTRI2; PMID 22748014
- IHH (Indian hedgehog signaling molecule): ExTRI2 (0 up, 2 down); PMID 9334355, 17576802
- IL17A (interleukin 17A): ExTRI2; PMID 37029342
- IL1B (interleukin 1 beta): ExTRI2 (0 up, 3 down); PMID 22190171, 37972575, 34868988
- IL36A (interleukin 36 alpha): ExTRI2; PMID 31068441
- MGP (matrix Gla protein): ExTRI2; PMID 34795497
- MIR145 (microRNA 145): ExTRI2; PMID 30784922
- MMP1 (matrix metallopeptidase 1): ExTRI2; PMID 31215762
- MMP13 (matrix metallopeptidase 13): ExTRI2 (2 up, 3 down); PMID 18709334, 21420963, 23982761, 29554973, 29275289
- MMP2 (matrix metallopeptidase 2): ExTRI2 (2 up, 2 down); PMID 19189315, 22093616, 26984157
- MRC1 (mannose receptor C-type 1): ExTRI2; PMID 32296307
- MTOR (mechanistic target of rapamycin kinase): ExTRI2; PMID 26884601
- MYC (MYC proto-oncogene, bHLH transcription factor): ExTRI2; PMID 22072622, 29039480
- NFIC (nuclear factor I C): ExTRI2; PMID 23933490
- NR1I3 (nuclear receptor subfamily 1 group I member 3): ExTRI2; PMID 33974997
- PCNA (proliferating cell nuclear antigen): ExTRI2; PMID 8948588
- PEX13 (peroxisomal biogenesis factor 13): ExTRI2; PMID 36521562
- PPARG (peroxisome proliferator activated receptor gamma): ExTRI2; PMID 21926264
- PTEN (phosphatase and tensin homolog): ExTRI2; PMID 22904682
- PTH1R (parathyroid hormone 1 receptor): ExTRI2; PMID 20139972
- PTPA (protein phosphatase 2 phosphatase activator): ExTRI2; PMID 21134273
- PTX3 (pentraxin 3): ExTRI2; PMID 29462303
- RUNX2 (RUNX family transcription factor 2): ExTRI2 (1 up, 2 down); PMID 33070258, 23982761, 19699732
- SKIL (SKI like proto-oncogene): ExTRI2 (1 up, 2 down); PMID 19189315
- SOCS3 (suppressor of cytokine signaling 3): ExTRI2; PMID 19535626
- SPDEF (SAM pointed domain containing ETS transcription factor): ExTRI2; PMID 25377551
- SPP1 (secreted phosphoprotein 1): ExTRI2 (1 up, 2 down); PMID 22431140, 15114130, 33070258, 29208448, 19601999
- TBX21 (T-box transcription factor 21): ExTRI2; PMID 35228061
- TGFB2 (transforming growth factor beta 2): ExTRI2; PMID 22326956
- TGFBR3 (transforming growth factor beta receptor 3): ExTRI2; PMID 22326956
- TMEFF1 (transmembrane protein with EGF like and two follistatin like domains 1): ExTRI2; PMID 29228234
- TNF (tumor necrosis factor): ExTRI2 (2 up, 3 down); PMID 20682990, 22190171, 24165986, 34868988, 23695722
- TNFSF11 (TNF superfamily member 11): ExTRI2; PMID 20682990
- TSPAN13 (tetraspanin 13): ExTRI2; PMID 22748014
- VIM (vimentin): ExTRI2 (0 up, 2 down); PMID 31949649, 21303979
- WIF1 (Wnt inhibitory factor 1): ExTRI2; PMID 19281768
- WNT1 (Wnt family member 1): ExTRI2; PMID 18462697
- WNT3A (Wnt family member 3A): ExTRI2 (0 up, 2 down); PMID 18724388
- WNT5A (Wnt family member 5A): ExTRI2; PMID 24964772

Targets with no sign in the literature, given a positive sign by the database's default rules (29):
- ALX4 (ALX homeobox 4): ExTRI2; PMID 18572160
- BMP2 (bone morphogenetic protein 2): ExTRI2; PMID 18572160
- BMP4 (bone morphogenetic protein 4): ExTRI2; PMID 18572160
- BMPR1A (bone morphogenetic protein receptor type 1A): ExTRI2; PMID 15346106
- CDC25A (cell division cycle 25A): ExTRI2; PMID 23970096
- CDKN2B-AS1 (CDKN2B and CDKN2A antisense cis and trans regulatory RNA 1): ExTRI2; PMID 34126975
- CEACAM5 (CEA cell adhesion molecule 5): ExTRI2; PMID 17653079
- CREB1 (cAMP responsive element binding protein 1): ExTRI2; PMID 21972292
- CSF2 (colony stimulating factor 2): ExTRI2; PMID 29596569
- CUX1 (cut like homeobox 1): ExTRI2; PMID 23970096
- CXCR4 (C-X-C motif chemokine receptor 4): ExTRI2; PMID 20154716, 23856244, 22685318
- CYP19A1 (cytochrome P450 family 19 subfamily A member 1): ExTRI2; PMID 20003198
- DCTN6 (dynactin subunit 6): ExTRI2; PMID 10851298
- GFAP (glial fibrillary acidic protein): ExTRI2; PMID 30555301
- GSC (goosecoid homeobox): ExTRI2; PMID 18572160
- HAMP (hepcidin antimicrobial peptide): ExTRI2; PMID 27129231
- HMGCR (3-hydroxy-3-methylglutaryl-CoA reductase): ExTRI2; PMID 32612149
- ID1 (inhibitor of DNA binding 1): ExTRI2; PMID 29748374
- ITGB1 (integrin subunit beta 1): ExTRI2; PMID 9950213
- MFGE8 (milk fat globule EGF and factor V/VIII domain containing): ExTRI2; PMID 30555301
- NECTIN3 (nectin cell adhesion molecule 3): ExTRI2; PMID 26177744
- NKX2-1 (NK2 homeobox 1): ExTRI2; PMID 15264213
- NOG (noggin): ExTRI2; PMID 17576802
- NOS2 (nitric oxide synthase 2): ExTRI2; PMID 22685318
- NOTCH1 (notch receptor 1): ExTRI2; PMID 27156840
- PARD6A (par-6 family cell polarity regulator alpha): ExTRI2; PMID 15761148
- PAX9 (paired box 9): ExTRI2; PMID 18572160
- SOST (sclerostin): ExTRI2; PMID 33022131
- WNT9A (Wnt family member 9A): ExTRI2; PMID 17576802
